Pathway figure: Pathway representing T cell signaling
Paper: Genomic signature of parity in the breast of premenopausal women. Julia Santucci-Pereira, et al. Breast Cancer Res. 2019;21:46. PMC6438043, F5
Automatic matches of the figure's words to Homo sapiens gene names (unchecked): CD86, CD80, IL2, CD3D, CD4, PTPRC, CD8A, BCR, CD28, IL2RB, SYK, BLNK, LCK, BTK, LCP2, VAV1, GRB2, PLCG1, RASGRP1, ATP2A3, CAMK4, NFATC2, JUN, ELK1

Caption: Pathway representing T cell signaling. Genes in red were upregulated in the parous breast. Genes with a blue border had a long-term effect, while genes with a yellow border were transiently upregulated. Pathway was modified from IPA software (QIAGEN) using Path Designer
